Complex: High-throughput cluster 264
Organism: Saccharomyces cerevisiae S288C
Source: YHTP2008, clusters from affinity purification and mass spectrometry

Subunits:
- TRP2
- TRP3

Related known complex: anthranilate synthase complex